Lca5 (MGI:MGI:1923032)
Organism: Mus musculus
Type: Gene Ontology causal activity model

Annotated activities:
- Lca5 acts causally upstream of or within intraciliary transport (occurs in eye photoreceptor cell; occurs in photoreceptor layer) [PMID 21606596]
- Lca5 acts causally upstream of or within photoreceptor cell maintenance (occurs in photoreceptor layer) [PMID 21606596]
- Lca5 has protein-containing complex binding [GO_REF:0000008]
Other statements:
- Lca5 (located in axoneme (part of photoreceptor cell)) [PMID 24833722]
- Lca5 (located in ciliary basal body (part of photoreceptor cell)) [PMID 24833722]
- Lca5 (located in cilium (part of eye photoreceptor cell; part of photoreceptor layer)) [PMID 21606596]
- Lca5 (located in cilium) [GO_REF:0000008]